A pathway in Homo sapiens.

Steps of the pathway (the order is not curated; it follows the arrows of the diagram):
1. KE888: Binding of inhibitor, NADH-ubiquinone oxidoreductase (complex I) -- [Mitochondrial complex I assembly model OXPHOS system]
2. KE888: Binding of inhibitor, NADH-ubiquinone oxidoreductase (complex I) leads to KE887: Inhibition, NADH-ubiquinone oxidoreductase (complex I)
3. KE887: Inhibition, NADH-ubiquinone oxidoreductase (complex I) -- [Electron transport chain: OXPHOS system in mitochondria]
4. KE887: Inhibition, NADH-ubiquinone oxidoreductase (complex I) leads to KE177: Increase, Mitochondrial dysfunction
5. KE177: Increase, Mitochondrial dysfunction -- [Electron transport chain: OXPHOS system in mitochondria]
6. KE177: Increase, Mitochondrial dysfunction -- [Mitochondrial complex I assembly model OXPHOS system]
7. KE177: Increase, Mitochondrial dysfunction -- [Mitochondrial beta-oxidation]
8. KE177: Increase, Mitochondrial dysfunction -- [Mitochondrial carrier deficiency associated with shuttle disturbances]
9. KE177: Increase, Mitochondrial dysfunction -- [Oxidative phosphorylation]
10. KE177: Increase, Mitochondrial dysfunction -- [TCA cycle (aka Krebs or citric acid cycle)]
11. KE177: Increase, Mitochondrial dysfunction leads to KE889: Proteostasis, impaired
12. KE177: Increase, Mitochondrial dysfunction leads to KE890: Degeneration of dopaminergic neurons of the nigrostriatal pathway
13. KE889: Proteostasis, impaired -- [Proteasome degradation]
14. KE889: Proteostasis, impaired -- [Cellular proteostasis]
15. KE889: Proteostasis, impaired leads to KE890: Degeneration of dopaminergic neurons of the nigrostriatal pathway
16. KE890: Degeneration of dopaminergic neurons of the nigrostriatal pathway -- [Involvement of δ-secretase in neurodegenerative diseases]
17. KE890: Degeneration of dopaminergic neurons of the nigrostriatal pathway leads to KE188: Neuroinflammation
18. KE890: Degeneration of dopaminergic neurons of the nigrostriatal pathway leads to KE896: Parkinsonian motor deficits
19. KE188: Neuroinflammation leads to KE890: Degeneration of dopaminergic neurons of the nigrostriatal pathway
20. KE188: Neuroinflammation -- [Neuroinflammation]
21. KE188: Neuroinflammation -- [Neuroinflammation and glutamatergic signaling]
22. KE188: Neuroinflammation -- [Post-COVID neuroinflammation]
23. KE896: Parkinsonian motor deficits -- [Parkinson's disease pathway]

This is the pathway: Mitochondrial complex I inhibition in nigro-striatal neurons leading to parkinsonian deficits
Organism: Homo sapiens. WikiPathways WP5728.
Classified as: brain disease pathway; astrocyte; microglial cell

Molecular Adverse Outcome Pathway for AOP 3, "Inhibition of the mitochondrial complex I of nigro-striatal neurons leads to parkinsonian motor deficits". Key Event nodes and the relationships between them are from AOP-Wiki RDF 97191db (2026-08-01); the green pathway nodes are the molecular pathways mapped to each Key Event and approved in the molAOP Builder (snapshot 2026-08-13).

Linked pathways: Neuroinflammation; Neuroinflammation and glutamatergic signaling; Electron transport chain: OXPHOS system in mitochondria; Cellular proteostasis; Involvement of δ-secretase in neurodegenerative diseases; Oxidative phosphorylation; Mitochondrial beta-oxidation; TCA cycle (aka Krebs or citric acid cycle); Parkinson's disease pathway; Proteasome degradation; Mitochondrial complex I assembly model OXPHOS system; Mitochondrial carrier deficiency associated with shuttle disturbances; Post-COVID neuroinflammation
Notes on components:
- [Neuroinflammation]: molAOP Builder mapping: high confidence, other connection; assessment relationship=None, basis=None, specificity=None, coverage=None; approved 2026-02-12T10:40:08
- [Neuroinflammation and glutamatergic signaling]: molAOP Builder mapping: medium confidence, other connection; assessment relationship=bidirectional, basis=likely, specificity=includes, coverage=minor; approved 2026-08-11T11:44:36.620106
- [Electron transport chain: OXPHOS system in mitochondria]: molAOP Builder mapping: high confidence, other connection; assessment relationship=bidirectional, basis=known, specificity=includes, coverage=keysteps; approved 2026-07-29T16:51:24.932272
- [Cellular proteostasis]: molAOP Builder mapping: high confidence, other connection; assessment relationship=None, basis=None, specificity=None, coverage=None; approved 2026-02-07T19:40:47
- [Involvement of δ-secretase in neurodegenerative diseases]: molAOP Builder mapping: medium confidence, undefined connection; assessment relationship=unclear, basis=possible, specificity=includes, coverage=minor; approved 2026-08-13T12:21:56.355673
- [Oxidative phosphorylation]: molAOP Builder mapping: high confidence, other connection; assessment relationship=None, basis=None, specificity=None, coverage=None; approved 2026-07-23T09:05:45.158003
- [Mitochondrial beta-oxidation]: molAOP Builder mapping: medium confidence, undefined connection; assessment relationship=None, basis=None, specificity=None, coverage=None; approved 2026-05-11T18:35:50.387531
- [TCA cycle (aka Krebs or citric acid cycle)]: molAOP Builder mapping: medium confidence, undefined connection; assessment relationship=None, basis=None, specificity=None, coverage=None; approved 2026-05-11T18:32:08.534730
- [Electron transport chain: OXPHOS system in mitochondria]: molAOP Builder mapping: high confidence, causative connection; assessment relationship=causative, basis=known, specificity=includes, coverage=keysteps; approved 2026-08-11T12:27:33.625261
- [Parkinson's disease pathway]: molAOP Builder mapping: medium confidence, undefined connection; assessment relationship=unclear, basis=known, specificity=includes, coverage=minor; approved 2026-08-10T11:45:32.068658
- [Proteasome degradation]: molAOP Builder mapping: high confidence, other connection; assessment relationship=bidirectional, basis=known, specificity=includes, coverage=keysteps; approved 2026-08-10T11:46:03.615649
- [Mitochondrial complex I assembly model OXPHOS system]: molAOP Builder mapping: high confidence, causative connection; assessment relationship=causative, basis=likely, specificity=specific, coverage=minor; approved 2026-08-10T11:46:15.999985
- [Mitochondrial carrier deficiency associated with shuttle disturbances]: molAOP Builder mapping: medium confidence, causative connection; assessment relationship=None, basis=None, specificity=None, coverage=None; approved 2026-03-01T12:25:08.715823
- [Mitochondrial complex I assembly model OXPHOS system]: molAOP Builder mapping: high confidence, responsive connection; assessment relationship=None, basis=None, specificity=None, coverage=None; approved 2026-07-29T17:45:03.200664
- [Post-COVID neuroinflammation]: molAOP Builder mapping: high confidence, responsive connection; assessment relationship=None, basis=None, specificity=None, coverage=None; approved 2026-02-11T11:29:39
References:
- Martens M et al. (2022) Providing Adverse Outcome Pathways from the AOP-Wiki in a Semantic Web Format to Increase Usability and Accessibility of the Content Appl In Vitro Toxicol. PMID 35388368
- Martens M et al. (2018) Introducing WikiPathways as a Data-Source to Support Adverse Outcome Pathways for Regulatory Risk Assessment of Chemicals and Nanomaterials Front Genet. PMID 30622555